MNXR201345: reaction in the MetaNetX namespace

Reaction: a uridine in mRNA + NADPH = a 5,6-dihydrouridine in mRNA + NADP(+)
Not balanced or not checked.
Compounds:
- a uridine in mRNA (MNXM1090934; rheaG:14658)
- NADPH (MNXM738702; chebi:57783), C21H26N7O17P3, charge -4, SMILES NC(=O)C1=CN([C@@H]2O[C@H](COP(=O)([O-])OP(=O)([O-])OC[C@H]3O[C@@H](N4C=NC5=C4N=CN=C5N)[C@H](OP(=O)([O-])[O-])[C@@H]3O)[C@@H](O)[C@H]2O)C=CC1
- a 5,6-dihydrouridine in mRNA (MNXM1563310; rheaG:17789)
- NADP(+) (MNXM5; chebi:58349), C21H25N7O17P3, charge -3, SMILES NC(=O)C1=CC=C[N+]([C@@H]2O[C@H](COP(=O)([O-])OP(=O)([O-])OC[C@H]3O[C@@H](N4C=NC5=C4N=CN=C5N)[C@H](OP(=O)([O-])[O-])[C@@H]3O)[C@@H](O)[C@H]2O)=C1

The same reaction in each source database:
- Rhea 69855: a 5,6-dihydrouridine in mRNA + NADP(+) = a uridine in mRNA + NADPH + H(+)
